Reaction: S-adenosyl-L-homocysteine + dTDP-4-(methylamino)-2,3,4,6-tetradeoxy-alpha-D-erythro-hexopyranose + H(+) = S-adenosyl-L-methionine + dTDP-4-amino-2,3,4,6-tetradeoxy-alpha-D-erythro-hexopyranose
Mass and charge balanced.
Compounds:
- S-adenosyl-L-homocysteine (MNXM1102167; chebi:57856), C14H20N6O5S, charge 0, SMILES NC1=NC=NC2=C1N=CN2[C@@H]1O[C@H](CSCC[C@H]([NH3+])C(=O)[O-])[C@@H](O)[C@H]1O
- dTDP-4-(methylamino)-2,3,4,6-tetradeoxy-alpha-D-erythro-hexopyranose (MNXM11466; chebi:90946), C17H28N3O12P2, charge -1, SMILES C[NH2+][C@H]1CC[C@@H](OP(=O)([O-])OP(=O)([O-])OC[C@H]2O[C@@H](N3C=C(C)C(=O)NC3=O)C[C@@H]2O)O[C@@H]1C
- H(+) (MNXM1; mnx:PROTON), H, charge 1, SMILES [H+]
- S-adenosyl-L-methionine (MNXM1363767; chebi:59789), C15H23N6O5S, charge 1, SMILES C[S+](CC[C@H]([NH3+])C(=O)[O-])C[C@H]1O[C@@H](N2C=NC3=C2N=CN=C3N)[C@H](O)[C@@H]1O
- dTDP-4-amino-2,3,4,6-tetradeoxy-alpha-D-erythro-hexopyranose (MNXM7329; chebi:90945), C16H26N3O12P2, charge -1, SMILES CC1=CN([C@H]2C[C@H](O)[C@@H](COP(=O)([O-])OP(=O)([O-])O[C@@H]3CC[C@H]([NH3+])[C@@H](C)O3)O2)C(=O)NC1=O

The same reaction in each source database:
- KEGG: S-Adenosyl-L-methionine + dTDP-4-amino-2,3,4,6-tetradeoxy-D-glucose <=> S-Adenosyl-L-homocysteine + dTDP-4-(methylamino)-2,3,4,6-tetradeoxy-D-glucose
- MetaCyc: S-adenosyl-L-methionine + dTDP-4-amino-2,3,4,6-tetradeoxy-alpha-D-erythro-hexopyranose => S-adenosyl-L-homocysteine + dTDP-N-monodesmethyl-alpha-D-forosamine + H+
- Rhea: dTDP-4-amino-2,3,4,6-tetradeoxy-alpha-D-erythro-hexopyranose + S-adenosyl-L-methionine = dTDP-4-(methylamino)-2,3,4,6-tetradeoxy-alpha-D-erythro-hexopyranose + S-adenosyl-L-homocysteine + H(+)
- ModelSEED: S-Adenosyl-L-methionine + dTDP-4-amino-2,3,4,6-tetradeoxy-D-glucose = S-Adenosyl-homocysteine + H+ + TDP-N-monodesmethyl-D-forosamine

Names: S-adenosyl-L-methionine:dTDP-4-amino-2,3,4,6-tetradeoxy-alpha-D-erythro-hexopyranose N-methyltransferase; S-adenosyl-L-methionine-dependent dTDP-4-amino-2,3,4,6-tetradeoxy-D-glucose 4-N-methyltransferase; RXN-12409.c; dTDP-4-amino-2,3,4,6-tetradeoxy-D-glucose N,N-dimethyltransferase
EC numbers: 2.1.1.324 (dTDP-4-amino-2,3,4,6-tetradeoxy-D-glucose N,N-dimethyltransferase)
Source identifiers: KEGG R11452, MetaCyc RXN-12409, Rhea 49152, ModelSEED rxn22874
MetaNetX MNXR114747
